Data on one enzyme class from the literature (BRENDA) (part 3 of 3)
Reaction: GTP + H2O = GDP + phosphate

Koester, M.; DellOrco, D.; Koch, K.W. The interaction network of rhodopsin involving the heterotrimeric G-protein transducin and the monomeric GTPase Rac1 is determined by distinct binding processes (2014), FEBS J., 281, 5175-5185.
Organisms: Bos taurus
Function: metabolism (the interaction network of rhodopsin involving the heterotrimeric G-protein transducin and the monomeric GTPase Rac1 is determined by distinct binding processes, association of transducin and rhodopsin occurs with higher affinity and speed than the binding of Rac1 to rhodopsin. In dark-adapted rod cells, Rac1 cannot compete with transducin for binding to rhodopsin, and signalling can proceed normally. The concentration of transducin has to drop significantly so that Rac1 can bind to rhodopsin, in the outer segment, this occurs only under intense illumination, when transducin is translocated to the inner segment)
Source tissue: photoreceptor cell; retina; rod inner segment (only under intense illumination)

Zhao, P.; Nunn, C.; Ramineni, S.; Hepler, J.R.; Chidiac, P. The Ras-binding domain region of RGS14 regulates its functional interactions with heterotrimeric G proteins (2013), J. Cell. Biochem., 114, 1414-1423.
Organisms: Homo sapiens
Natural substrates and products: GTP + H2O -> GDP + phosphate
Substrates and products: activator/regulator protein R14-RGS by itself shows only a marginal ability to promote GTPase activity
Metals and ions: Mg2+ (required)
Activators (+): RGS14 protein (serves as a GTPase accelerating protein for receptor-coupled heterotrimeric G proteins. RGS14 is a 60 kDa protein of the D/R12 subfamily that contains a regulator of G protein signalling (RGS) domain near its N-terminus, a central region containing a pair of tandem Ras binding domains (RBD), and a GPSM (G protein signalling modulator) domain near its C-terminus. The RGS domain of RGS14 exhibits GTPase accelerating protein activity toward Galphai/o proteins, while its GPSM domain acts as a guanine nucleotide dissociation inhibitor on Galphai1 and Galphai3. The full-length protein has a greater GTPase activating activity but a weaker inhibition of nucleotide dissociation relative to its isolated RGS and GPSM regions, respectively. These differences may be attributable to an inter-domain interaction within RGS14 that promotes the activity of the RGS domain, but simultaneously inhibits the activity of the GPSM domain. The RBD region seems to play an essential role in this regulatory activity. Various potential alternative splice variants of RGS14 are identified. Purified R14-RBD alone has no appreciable effect on the GTPase activity of M2 muscarinic receptor-stimulated Galphai3. The GPSM domain of RGS14 does not inhibit receptor-stimulated GTPase activity)
pH optimum: 7.5 (assay at)
Temperature optimum: 30 °C (assay at)
Cloning: overexpression of heterotrimeric G-proteins Galphai1 and Galphai3 in Spodoptera frugiperda Sf 9 cell membranes using the baculovirus transfection method

Romero-Castillo, R.A.; Roy Choudhury, S.; Leon-Felix, J.; Pandey, S. Characterization of the heterotrimeric G-protein family and its transmembrane regulator from capsicum (Capsicum annuum L.) (2015), Plant Sci., 234, 97-109.
Organisms: Capsicum annuum
Natural substrates and products: GTP + H2O -> GDP + phosphate
Substrates and products: GTP + H2O -> GDP + phosphate (specific GTP/GDP-binding and GTP-hydrolysis activity of recombinant CaGalpha1 protein, no binding of ATP or ADP); analysis of interaction between Capsicum Galpha and Gbeta proteins and between Galpha and RGS activator proteins by yeast split-ubiquitin system
Activators (+): RGS protein (one RGS gene in the Capsicum genome that acts as a regulator of the G-protein signaling, idetification and cloning)
Function: the complete heterotrimeric G-protein repertoire in the Capsicum annuum genome consists of one Galpha, one Gbeta and three Ggamma genes; physiological function (in plants, heterotrimeric G-protein complexes play important roles in signal transduction pathways related to growth and development including response to biotic and abiotic stresses and consequently affect yield of crop plants)
Source tissue: cotyledon; flower; flower bud; fruit; leaf; expression pattern of each of the G-protein genes, ofCaGalpha1, CaGbeta1, CaGgamma1-3 and of CaRGS1 in different tissue types, overview; root; seed; seedling
Variants: protein CaG alpha1 can complement the Galpha-deficient Saccharomyces cerevisiae Gpa1 mutant YGS5
Cloning: cloning of the complete heterotrimeric G-protein repertoire in the Capsicum annuum genome which consists of one Galpha, one Gbeta and three Ggamma genes, phylogenetic analysis, DNA and amino acid sequence determination and analysis, real time quantitative PCR tissue-specific enzyme expression analysis, transgenic expression of Gbeta, Ggamma1-3 genes, from pSAT5-DEST-cEYFP-C1 destination vectors containing cEYFP at the N-terminal end via Agrobacterium tumefaciens strain GV3101 transformation, in Nicotiana tabaccum leaves, co-expression of RGS protein

Choudhury, S.R.; Westfall, C.S.; Pandey, S. The RGS proteins add to the diversity of soybean heterotrimeric G-protein signaling (2012), Plant Signal. Behav., 7, 1114-1117.
Organisms: Glycine max
Reaction and mechanism: GTP + H2O = GDP + phosphate (in the classic paradigm of G-protein signaling, GDP-bound Galpha remains associated with the non-dissociable betagamma subunits and, in combination with a G-protein coupled receptor (GPCR), represents the inactive state of the signaling pathway. Signal perception by GPCR facilitates the exchange of GTP for bound GDP on Galpha. The GTP-bound Galpha dissociates from the Gbetagamma dimer and both entities can interact with specific downstream effectors to transduce the signal. Galpha is restored to its GDP-bound conformation by its own intrinsic GTPase activity which leads to its reassociation with the Gbetagamma dimer and GPCR. The switch-like signaling mechanism has two distinct regulatory steps: the rate of GDP-GTP exchange facilitated by a cognate GPCR, which involves GDP release and GTP binding; and the rate of GTP hydrolysis by the Galpha protein)
Activators (+): most monocot plant genomes do not encode for a RGS protein homologue, soybean RGS proteins in the context of their evolution in plants. Plant RGS proteins are unique due to the presence of a 7-transmembrane domain at their N-terminus which is reminiscent of a typical GPCR, evolutionary relationship analysis of RGS proteins, overview; RGS1 protein (two chimeric RGS proteins in soybean increase the rate of GTP hydrolysis by Galpha proteins and essentially regulate the duration of active signaling, they function primarily as GTPase accelerating proteins); RGS2 protein (A357V mutant of RGS1 protein, the two chimeric RGS proteins in soybean increase the rate of GTP hydrolysis by Galpha proteins and essentially regulate the duration of active signaling, they function primarily as GTPase accelerating proteins. Interaction between wild-type and mutant E319A, E319K, E319Q GmRGS2 proteins (C-terminal RGS domain) with GmGalpha proteins using split-ubiquitin based interaction assay)
Function: physiological function (heterotrimeric G-proteins are important signal transducers in all eukaryotes. The protein complex consists of three dissimilar subunits: Galpha, Gbeta and Ggamma. The Galpha subunit is the enzymatically active protein of the complex which can exist in GTP-bound monomeric or GDP-bound trimeric conformation. The switch-like signaling mechanism has two distinct regulatory steps: the rate of GDP-GTP exchange facilitated by a cognate GPCR, which involves GDP release and GTP binding; and the rate of GTP hydrolysis by the Galpha protein. Two chimeric RGS proteins in soybean increase the rate of GTP hydrolysis by Galpha proteins and essentially regulate the duration of active signaling, they function primarily as GTPase accelerating proteins)
Subunits: analysis of interaction interface between plant RGS and Galpha proteins

Li, Y.; Tang, X.; Yang, L.; Yu, Y.; Li, X. Possible involvement of heterotrimeric G-protein signaling in Al-induced secretion of organic acid anions in Arabidopsis and rye (2015), Plant Soil, 388, 55-63.
Organisms: Arabidopsis thaliana, Arabidopsis thaliana Col-0, Secale cereale
Natural substrates and products: GTP + H2O -> GDP + phosphate [Arabidopsis thaliana, Secale cereale, Arabidopsis thaliana Col-0]
Metals and ions: Al3+ (exposure of the rye roots to Al3+ results in activation of GTPase, Al-induced secretion is inhibited by pertussis toxin) [Secale cereale]
Activators (+): cholera toxin (a heterotrimeric G-protein agonist, stimulates the enzyme) [Arabidopsis thaliana, Secale cereale]
Inhibitors (-): pertussis toxin (a heterotrimeric G-protein antagonist, inhibits the enzyme) [Arabidopsis thaliana, Secale cereale]
Function: physiological function (possible involvement of heterotrimeric G-protein signaling in Al-induced secretion of organic acid anions in Arabidopsis. Secretion of organic acid anions from the roots in response to aluminum is a common mechanism for Al resistance in plants) [Arabidopsis thaliana]; physiological function (possible involvement of heterotrimeric G-protein signaling in Al-induced secretion of organic acid anions in rye. Secretion of organic acid anions from the roots in response to aluminum is a common mechanism for Al resistance in plants) [Secale cereale]
Localisation: plasma membrane [Arabidopsis thaliana, Secale cereale]
Source tissue: root [Arabidopsis thaliana, Secale cereale]; root apex [Secale cereale]; seedling [Arabidopsis thaliana, Secale cereale]
Variants: mutant gpa1-3 is a heterotrimeric G-protein alpha-subunit deficient mutant generated by T-DNA insertion using the ecotype Col-0, agb1-2 is a heterotrimeric G-protein beta-subunit deficient mutant generated by T-DNA insertion [Arabidopsis thaliana]
Subunits: x * 45000, SDS-PAGE [Arabidopsis thaliana, Secale cereale]
Molecular weight: 45000 Da (x * 45000, SDS-PAGE) [Arabidopsis thaliana, Secale cereale]
pH optimum: 4.5 (assay at) [Secale cereale]

Avasarala, S.; Bikkavilli, R.K.; Van Scoyk, M.; Zhang, W.; Lapite, A.; Hostetter, L.; Byers, J.T.; Heasley, L.E.; Sohn, J.W.; Winn, R.A. Heterotrimeric G-protein, Galpha16, is a critical downstream effector of non-canonical Wnt signaling and a potent inhibitor of transformed cell growth in non small cell lung cancer (2013), PLoS ONE, 8, e76895.
Organisms: Homo sapiens
Function: physiological function (G-protein, Galpha16, is a critical downstream effector of non-canonical Wnt signaling and a potent inhibitor of transformed cell growth in non small cell lung cancer, Wnt7a-stimulated ERK5 activation is Galpha16-dependent. Importance of Wnt7a signaling via its cognate receptor Frizzled9, a G-protein-coupled receptor, in inhibition of cell proliferation, anchorage-independent growth, and reversal of transformed phenotype in non small cell lung cancer primarily through activation of the tumor suppressor, PPARgamma. Galpha16 is a regulator of non small cell lung cancer cell proliferation and anchorage-independent cell growth. Galpha16 and Galphaq are important mediators of PPARgamma and E-cadherin expression in non small cell lung cancer cell lines)
Source tissue: BEAS-2B cell; no enzyme expression in H-2122 , A-549, H-661, and H-1299 cancer cells, quantitaative enzyme expression analysis, overview; NCI-H157 cell; non-small cell lung cancer cell
Variants: Q212L (site-directed mutagenesis,GTPase-deficient inactive mutant)
Subunits: heterotrimer
Application: medicine (the enzyme is important as a potential therapeutic target for the treatment of non small cell lung cancer)

Leal, J.I.; Villaseca, S.; Beyer, A.; Toro-Tapia, G.; Torrejon, M. Ric-8A, a GEF for heterotrimeric G-proteins, controls cranial neural crest cell polarity during migration (2018), Mech. Dev., 154, 170-178 .
Organisms: Xenopus tropicalis
Natural substrates and products: GTP + H2O -> GDP + phosphate
Metals and ions: Mg2+ (required)
Function: metabolism (Ric-8A controls cell polarization during migration probably through Galpha subunit regulation. Ric-8A by its two function as GEF and chaperone may regulate cell polarity by regulating the localization of proteins, such as Galpha-GDP, GPR1/GPR2 and Lin-5, during asymmetric cell division. Therefore in the context of migration it may also interact with a Galpha subunit, and its downstream effectors regulating aPKC and Par3 localization, then under Ric-8A morphant condition, the localization of these proteins is abnormal. Because GTPases regulate each other, any misregulation in one can result in abnormal regulation in the others); physiological function (heterotrimeric G proteins control cell migration in a variety of cellular types, also during embryogenesis. Four of the five Galpha subunit family members (Galpha12/13, Galphai/o, Galpha/11, and Galphas) are related to migration, activating different signaling cascades and promoting actin cytoskeleton reorganization through the regulation of small GTPase family proteins. The canonical cycle of heterotrimeric G protein signaling begins when a ligand binds to its receptor, which acts as a GEF and induces the activation of Galpha subunits and release from Gbetagamma by the exchange of GDP by GTP. In addition, some GEFs are ligand-independent, such as Ric-8, which accelerates the exchange of GDP for GTP on the Galpha subunit, thereby maintaining an active signaling state. The levels of Ric-8A are critical during migration and affect the localization of polarity markers and the subcellular localization of GTPase activity, suggesting that Ric-8A, probably through heterotrimeric G-protein signaling, regulates cell polarity during CNC migration, overview)
Localisation: the levels of Ric-8A are critical during migration and affect the localization of polarity markers and the subcellular localization of GTPase activity
Source tissue: embryo

Choudhury, S.R.; Pandey, S. Phosphorylation-dependent regulation of G-protein cycle during nodule formation in soybean (2015), Plant Cell, 27, 3260-3276 .
Organisms: Glycine max
Natural substrates and products: GTP + H2O -> GDP + phosphate
Metals and ions: Mg2+ (required)
Function: evolution (plants also possess relatively fewer G-protein subunits when compared with the mammalian systems. A highly elaborated plant G-protein network is present in soybean where recent genome duplication has led to existence of 4 Galpha, 4 Gbeta, 12 Ggamma, and 2 RGS proteins); malfunction (decreased expression of Gbeta and group I Ggamma genes leads to a significant decrease in nodule number, whereas the converse is true for the overexpression of specific Gbeta and Ggamma genes. Changing the availability of free, active Galpha proteins by modulating the level of the regulatory RGS proteins results in significantly altered nodule numbers. Overexpression of mutant Galpha1Q223L and Galpha1G196S, as confirmed by evaluating the transcript level of the transformed genes, results in a significant decrease in nodule number per transformed root); metabolism (signaling pathways mediated by heterotrimeric G-protein complexes comprising Galpha, Gbeta, and Ggamma subunits and their regulatory RGS (regulator of G-protein signaling) protein are conserved in all eukaryotes. In soybean, phosphorylation-dependent regulation of G-protein cycle during nodule formation exists involving Nod factor receptor 1 (NFR1). The specific Gbeta and Ggamma proteins of a soybean heterotrimeric G-protein complex are involved in regulation of nodulation. During nodulation, the G-protein cycle is regulated by the activity of RGS proteins. Lower or higher expression of RGS proteins results in fewer or more nodules, respectively. NFR1 interacts with RGS proteins and phosphorylates them. Analysis of phosphorylated RGS protein identifies specific amino acids that, when phosphorylated, result in significantly higher GTPase accelerating activity. Active NFR1 receptors phosphorylate and activate RGS proteins, which help maintain the Galpha proteins in their inactive, trimeric conformation, resulting in successful nodule development. Alternatively, RGS proteins might also have a direct role in regulating nodulation because overexpression of their phospho-mimic version leads to partial restoration of nodule formation in nod49 mutants. The RGS proteins directly interact with, and are phosphorylated by, the NFR1 proteins. Phosphorylation of RGS proteins has important physiological consequences as overexpression of phospho-dead or phospho-mimic versions of RGS proteins results in a significant effect on nodule formation. The RGS protein-mediated acceleration of GTP hydrolysis is proposed to be the key regulatory step of plant G-protein signaling in contrast to mammalian systems where the GDP/GTP exchange mediated by the GPCRs is the rate-limiting step of the G-protein cycle. RGS proteins affect nodulation, they are positive regulators of nodule formation, detailed overview); physiological function (a highly elaborated plant G-protein network is present in soybean where recent genome duplication has led to existence of 4 Galpha, 4 Gbeta, 12 Ggamma, and 2 RGS proteins. G-proteins from soybean have a direct negative role in signaling during nodulation. The Galpha proteins interact with the Nod factor receptors NFR1alpha and NFR1beta. The RGS protein-mediated acceleration of GTP hydrolysis is proposed to be the key regulatory step of plant G-protein signaling in contrast to mammalian systems where the GDP/GTP exchange mediated by the GPCRs is the rate-limiting step of the G-protein cycle)
Source tissue: hairy root; root; root nodule
Post-translational modification: phosphoprotein (role of Nod factor receptor 1 (NFR1)-mediated phosphorylation in regulation of the G-protein cycle during nodulation in soybean)
Variants: G196S (the mutation in Galpha1 makes the enzyme nearly incapable of being deactivated by RGS protein); Galpha-RNAi mutant roots exhibit significantly higher whereas RGS-RNAi hairy roots exhibit significantly lower root hair deformation, respectively, compared with the EV control hairy roots. No additional effect on overall root length or lateral root formation is seen in Galpha-RNAi or RGS-RNAi roots; Q223L (the mutation in a conserved glutamine residue that is important for the GTPase activity of Galpha proteins (in Galpha1) results in a GTPase activity-lacking, constitutively active protein)

Pandey, S. Heterotrimeric G-protein regulatory circuits in plants conserved and novel mechanisms (2017), Plant Signal. Behav., 12, e1325983 .
Organisms: Arabidopsis thaliana
Natural substrates and products: GTP + H2O -> GDP + phosphate
Metals and ions: Mg2+ (required)
Activators (+): GTPase activity accelerating proteins (GAPs) are required to increase the rate of deactivation, and to maintain the kinetics of G-protein cycle; phospholipase Dalpha1 (PLDalpha1, a GTPase activity accelerating protein (GAP). Phosphatidic acid (PA), a key product of PLDalpha1 activity, can bind with and modulate the GAP activity of RGS1, another GAP. Abscisic acid treatment likely results in the activation of PLDalpha1, which leads to PA production); regulator of G-protein signaling 1 (RGS1, a GTPase activity accelerating protein (GAP). Phosphatidic acid (PA), a key product of PLDalpha1 activity, can bind with and modulate the GAP activity of RGS1. PA binding to RGS1 provides a molecular link between lipid- and G-protein mediated signaling. The RGS1K259E mutant is active and functional, but shows reduced binding of PA)
Function: evolution (the core G-protein components and their activation/deactivation chemistries are broadly conserved throughout the eukaryotic evolution, while their regulatory mechanisms seem to have been rewired in plants to meet specific needs. Plants such as Arabidopsis, which have a limited number of G-protein components and their regulators, offer a unique opportunity to dissect the mechanistic details of distinct signaling pathways); metabolism (efficient activation and deactivation of Galpha protein is critical for the regulation of heterotrimeric G-protein mediated signaling pathways. Plants such as Arabidopsis, which have a limited number of G-protein components and their regulators, offer a unique opportunity to dissect the mechanistic details of distinct signaling pathways. Interaction occurs between the regulator of G-protein signaling 1 (RGS1) and phospholipase Dalpha1 (PLDalpha1), which are two of the GTPase activity accelerating proteins (GAPs) of the Arabidopsis Galpha protein, GPA1. Phosphatidic acid (PA), a key product of phospholipase Dalpha1 (PLDalpha1) activity, can bind with and modulate the GAP activity of RGS1, uncovering a molecular link between lipid and G-protein signaling and its role in providing the specificity of response regulation. Heterotrimeric G-protein signaling mechanisms and regulation, G-protein signaling model, overview); the core G-protein heterotrimeric complex consists of one Glphaa, one Gbeta, and one Ggamma protein. The protein complex switches between the inactive and active states depending on the nucleotide- bound form of Galpha. During resting phase, Galpha is GDP-bound and remains associated with the Gbetagamma proteins in a trimeric conformation (GDP-Galphabetagamma). Activation occurs due to the signal-dependent exchange of GDP on Galpha for GTP. GTP-bound Galpha dissociates from the Gbetagamma dimer and both GTP-Galpha and Gbetagamma can interact with downstream effectors to transduce the signal. Deactivation occurs via the inherent GTPase activity of Galpha, which causes hydrolysis of bound GTP, to produce its GDP-bound form. GDP-Galpha reassociates with Gbetagamma generating the trimeric complex, ready to be activated for the next round of signaling; physiological function (efficient activation and deactivation of Galpha protein is critical for the regulation of heterotrimeric G-protein mediated signaling pathways. Heterotrimeric GTP-binding proteins (G-proteins) are key regulators of a multitude of signaling pathways in all eukaryotes. In plants, G-proteins are currently a focus of intense research due to their involvement in modulation of many agronomically important traits such as abscisic acid-dependent signaling and stress responses, plant defense responses, seed yield, organ size, symbiosis and nitrogen use efficiency. Heterotrimeric G-protein signaling mechanisms and regulation, overview. GTPase activity accelerating proteins (GAPs) are required to increase the rate of deactivation, and to maintain the kinetics of G-protein cycle. Direct role of ABA-dependent phosphatidic acid production in the regulation of G-protein cycle during seed germination and primary root growth)

Kaiser, A.; Langer, B.; Przyborski, J.; Kersting, D.; Krueger, M. A putative non-canonical Ras-like GTPase from P. falciparum chemical properties and characterization of the protein (2015), PLoS ONE, 10, e0140994 .
Organisms: no activity in Plasmodium falciparum

van Unen, J.; Yin, T.; Wu, Y.I.; Mastop, M.; Gadella, T.W.; Goedhart, J. Kinetics of recruitment and allosteric activation of ARHGEF25 isoforms by the heterotrimeric G-protein Galphaq (2016), Sci. Rep., 6, 36825 .
Organisms: Homo sapiens
Natural substrates and products: GTP + H2O -> GDP + phosphate
Metals and ions: Mg2+ (required)
Function: metabolism (Rho guanine nucleotide exchange factor p63RhoGEF619 relocates to the plasma membrane upon activation of Galphaq coupled GPCRs, resembling the well-known activation mechanism of Rho guanine nucleotide exchange factors (RhoGEFs) activated by Galpha12/13. Synthetic recruitment of p63RhoGEF619 to the plasma membrane increases RhoGEF activity towards GTPase RhoA, but full activation requires allosteric activation via Galphaq, overview. Dual role for heterotrimeric G-protein Galphaq in RhoGEF activation, as it both recruits and allosterically activates cytosolic ARHGEF25 gene encoding three RhoGEF isoforms. Activation of the heterotrimeric G-protein Galphaq relieves the DH domain of p63RhoGEF from its autoinhibited state by allosteric interaction with the PH domain)
Localisation: cytosol
Source tissue: HeLa cell

Enzyme: EC 3.6.5.1: heterotrimeric G-protein GTPase.
Koester 2014, Names used: transducin
Zhao 2013, Names used: Galphai1; Galphai3; heterotrimeric G protein
Romero-Castillo 2015, Protein: cv. California wonder
Choudhury 2012b, Names used: Galpha protein; GmGalpha protein
Li 2015, Protein: cv. King [Secale cereale]
Avasarala 2013, Protein: GNA15 (P30679)
Avasarala 2013, Names used: Galpha16
Leal 2018, Names used: GTPase; heterotrimeric G-protein
Choudhury 2015, Names used: Galpha protein
Pandey 2017, Names used: Galpha protein; GPA1; heterotrimeric G-protein
van Unen 2016, Names used: Galphaq; heterotrimeric G-protein